Proteasome degradation pathway of PIM2
Protein kinase PIM2: A simple PIM family kinase with complex functions in cancer metabolism and therapeutics. Yixin Wang, et al. J Cancer. 2021;12(9):2570-2581. PMC8040705, Figure 1

The proteasome degradation pathway of PIM2.

Possible Homo sapiens genes, matched automatically to the figure's text: UBA1, PIM2
